1,2-Diacyl-3-O-(alpha-D-glucopyranosyl)-sn-glycerol (cpd12864) in ModelSEED biochemistry

formula C11H16O10R2, charge 0, mass 310.0; SMILES *C(=O)OC[C@H](CO[C@H]1O[C@H](CO)[C@@H](O)[C@H](O)[C@H]1O)OC(*)=O

Synonyms: 1,2-diacyl-3-(alpha-D-glucopyranosyl)-sn-glycerol; 1,2-diacyl-3-O-(alpha-D-glucosyl)-sn-glycerol; 12-DIACYL-3-O-ALPHA-D-GLUCOPYRANOSYL; a 1,2-diacyl-3-O-(alpha-D-glucopyranosyl)-sn-glycerol

KEGG C06364; MetaCyc 12-DIACYL-3-O-ALPHA-D-GLUCOPYRANOSYL; ChEBI 17670

Formed in:
- UDP-glucose + 1,2-Diacyl-sn-glycerol <=> UDP + H+ + 1,2-Diacyl-3-O-(alpha-D-glucopyranosyl)-sn-glycerol (rxn41394, EC 2.4.1.337)
- UDP-glucose + a 1,2-diacyl-sn-glycerol <=> UDP + H+ + 1,2-Diacyl-3-O-(alpha-D-glucopyranosyl)-sn-glycerol (rxn52476)
Consumed in:
- UDP-glucose + 1,2-Diacyl-3-O-(alpha-D-glucopyranosyl)-sn-glycerol <=> UDP + H+ + Glcalpha1->2Glcalpha1->3acyl2Gro (rxn06869, EC 2.4.1.208)
- 1,2-Diacyl-3-O-(alpha-D-glucopyranosyl)-sn-glycerol + CPD-19330 <=> H+ + Bactoprenyl diphosphate + Type-IV-LTA (rxn43553)
- 1,2-Diacyl-3-O-(alpha-D-glucopyranosyl)-sn-glycerol + UDP-D-galactopyranose <=> UDP + H+ + 12-DAG-alpha-D-GAL-alpha-D-Glc (rxn44800)
- UDP-glucose + 1,2-Diacyl-3-O-(alpha-D-glucopyranosyl)-sn-glycerol <=> UDP + H+ + 12-DIACYL-3-O-ALPHA-D-GLUCOPYRANOSYL1 (rxn46305, EC 2.4.1.208)